EC 3.5.1.99: fatty acid amide hydrolase (BRENDA) (part 6 of 7)
Reaction: anandamide + H2O = arachidonic acid + ethanolamine

Cipriano, M.; Bjoerklund, E.; Wilson, A.A.; Congiu, C.; Onnis, V.; Fowler, C.J. Inhibition of fatty acid amide hydrolase and cyclooxygenase by the N-(3-methylpyridin-2-yl)amide derivatives of flurbiprofen and naproxen (2013), Eur. J. Pharmacol., 720, 383-390.
Organisms: Rattus norvegicus
Protein: Faah (P97612)
Natural substrates and products: N-arachidonoylethanolamine + H2O -> arachidonic acid + ethanolamine
Inhibitors (-): 2-(2-fluorobiphenyl-4-yl)-N-(2-(3-methylpyridin-2-ylamino)-2-oxoethyl)propanamide; 2-(2-fluorobiphenyl-4-yl)-N-(3-methylpyridin-2-yl)propanamide (mode of inhibition, overview. Flu-AM1 does not inhibit the enzyme from brain in vivo); 2-(6-methoxynaphthalen-2-yl)-N-(3-methylpyridin-2-yl)propanamide; flurbiprofen; naproxen (38% inhibition at 0.1 mM)
IC50: 0.00044 mM for 2-(2-fluorobiphenyl-4-yl)-N-(3-methylpyridin-2-yl)propanamide (pH 7.4, 37°C); 0.00074 mM for 2-(6-methoxynaphthalen-2-yl)-N-(3-methylpyridin-2-yl)propanamide (pH 7.4, 37°C); 0.017 mM for 2-(2-fluorobiphenyl-4-yl)-N-(2-(3-methylpyridin-2-ylamino)-2-oxoethyl)propanamide (pH 7.4, 37°C); 0.029 mM for flurbiprofen (pH 7.4, 37°C)
Source tissue: brain
pH optimum: 7.4 (assay at)
Temperature optimum: 37 °C (assay at)
Names used: FAAH

Caruano, J.; Feledziak, M.; Labar, G.; Michaux, C.; Perpete, E.A.; Muccioli, G.G.; Robiette, R.; Marchand-Brynaert, J. (S)-1-(Pent-4-enoyl)-4-(hydroxymethyl)-azetidin-2-one derivatives as inhibitors of human fatty acid amide hydrolase (hFAAH): synthesis, biological evaluation and molecular modelling (2014), J. Enzyme Inhib. Med. Chem., 29, 654-662.
Organisms: Homo sapiens
Protein: FAAH (O00519)
Natural substrates and products: N-arachidonoylethanolamine + H2O -> arachidonic acid + ethanolamine
Inhibitors (-): (3R,4R)-4-acetoxy-3-((10R)-(t-butyldimethylsilyloxy)-ethyl)-azetidin-2-one; (S)-(4-oxo-1-pent-4-enoylazetidin-2-yl)methyl 2-(biphenyl-4-yl)acetate; (S)-(4-oxo-1-pent-4-enoylazetidin-2-yl)methyl 3-(1H-indol-3-yl)propanoate; (S)-(4-oxo-1-pent-4-enoylazetidin-2-yl)methyl biphenyl-4-carboxylate; (S)-(4-oxo-1-pent-4-enoylazetidin-2-yl)methyl-4-phenylbutanoate; 1-[(3S)-2-oxo-1-(pent-4-enoyl)azetidin-3-yl]ethyl (benzyloxy)acetate; 1-[(3S)-2-oxo-1-(pent-4-enoyl)azetidin-3-yl]ethyl 3-(1H-indol-3-yl)propanoate; 1-[(3S)-2-oxo-1-(pent-4-enoyl)azetidin-3-yl]ethyl 4-(pyridin-2-yl)butanoate; 1-[(3S)-2-oxo-1-(pent-4-enoyl)azetidin-3-yl]ethyl 4-(pyridin-4-yl)butanoate; 1-[(3S)-2-oxo-1-(pent-4-enoyl)azetidin-3-yl]ethyl biphenyl-4-carboxylate; 1-[(3S)-2-oxo-1-(pent-4-enoyl)azetidin-3-yl]ethyl biphenyl-4-ylacetate; synthesis of a series of lipophilic ester derivatives of (S)-1-(pent-40-enoyl)-4-(hydroxymethyl)-azetidin-2-one in three steps from (S)-4-(benzyloxycarbonyl)-azetidin-2-one, evaluation as reversible, beta-lactamic inhibitors of endocannabinoid-degrading enzymes, fatty acid amide hydrolase and and monoacylglycerol lipase, docking studies, overview. No inhibition by 1b, 1d, and 1f; [(2S)-4-oxo-1-(pent-4-enoyl)azetidin-2-yl]methyl (benzyloxy)acetate; [(2S)-4-oxo-1-(pent-4-enoyl)azetidin-2-yl]methyl 4-(pyridin-2-yl)butanoate; [(2S)-4-oxo-1-(pent-4-enoyl)azetidin-2-yl]methyl 4-(pyridin-4-yl)butanoate
IC50: 0.000005 mM for (3R,4R)-4-acetoxy-3-((10R)-(t-butyldimethylsilyloxy)-ethyl)-azetidin-2-one (pH 7.4, 37°C); 0.000012 mM for 1-[(3S)-2-oxo-1-(pent-4-enoyl)azetidin-3-yl]ethyl biphenyl-4-ylacetate (pH 7.4, 37°C); 0.000031 mM for 1-[(3S)-2-oxo-1-(pent-4-enoyl)azetidin-3-yl]ethyl (benzyloxy)acetate (pH 7.4, 37°C); 0.00031 mM for 1-[(3S)-2-oxo-1-(pent-4-enoyl)azetidin-3-yl]ethyl 4-(pyridin-4-yl)butanoate (pH 7.4, 37°C); 0.00091 mM for (S)-(4-oxo-1-pent-4-enoylazetidin-2-yl)methyl biphenyl-4-carboxylate (pH 7.4, 37°C); 0.00503 mM for (S)-(4-oxo-1-pent-4-enoylazetidin-2-yl)methyl-4-phenylbutanoate (pH 7.4, 37°C); 0.00782 mM for (S)-(4-oxo-1-pent-4-enoylazetidin-2-yl)methyl 2-(biphenyl-4-yl)acetate (pH 7.4, 37°C); 0.00805 mM for (S)-(4-oxo-1-pent-4-enoylazetidin-2-yl)methyl 3-(1H-indol-3-yl)propanoate (pH 7.4, 37°C); 0.04252 mM for [(2S)-4-oxo-1-(pent-4-enoyl)azetidin-2-yl]methyl (benzyloxy)acetate (pH 7.4, 37°C); 0.08706 mM for [(2S)-4-oxo-1-(pent-4-enoyl)azetidin-2-yl]methyl 4-(pyridin-2-yl)butanoate (pH 7.4, 37°C); 0.173 mM for [(2S)-4-oxo-1-(pent-4-enoyl)azetidin-2-yl]methyl 4-(pyridin-4-yl)butanoate (pH 7.4, 37°C)
pH optimum: 7.4 (assay at)
Temperature optimum: 37 °C (assay at)
Names used: hFAAH

Alapafuja, S.O.; Nikas, S.P.; Bharathan, I.T.; Shukla, V.G.; Nasr, M.L.; Bowman, A.L.; Zvonok, N.; Li, J.; Shi, X.; Engen, J.R.; Makriyannis, A. Sulfonyl fluoride inhibitors of fatty acid amide hydrolase (2012), J. Med. Chem., 55, 10074-10089.
Organisms: Homo sapiens, Rattus norvegicus
Protein: FAAH (O00519) [Homo sapiens]; Faah (P97612) [Rattus norvegicus]
Natural substrates and products: anandamide + H2O -> ethanolamine + arachidonic acid [Rattus norvegicus, Homo sapiens]; oleamide + H2O -> oleic acid + NH3 [Rattus norvegicus, Homo sapiens]
Substrates and products: arachidonyl-7-amino-4-methylcoumarin amide + H2O -> arachidonic acid + 7-amino-4-methylcoumarin (fluorogenic substrate) [Rattus norvegicus, Homo sapiens]
Inhibitors (-): (6E,9E,12E,15E)-1,1,1-trifluorohenicosa-6,9,12,15-tetraen-2-one [Rattus norvegicus]; 3'-carbamoylbiphenyl-3-yl cyclohexylcarbamate (irreversible inhibitor) [Homo sapiens]; 3-phenylpropane-1-sulfonyl fluoride [Rattus norvegicus]; 4-(4-benzyloxyphenoxy)butanesulfonyl fluoride [Rattus norvegicus]; 4-phenylbutane-1-sulfonyl fluoride [Rattus norvegicus]; 5-(4-benzyloxyphenyl)pentanesulfonyl fluoride [Rattus norvegicus]; 5-(4-hydroxyphenyl)pentanesulfonyl fluoride (i.e. AM3506, irreversible inhibitor for both the rat and the human enzyme, that covalently modifies the enzyme) [Homo sapiens]; 5-(4-hydroxyphenyl)pentanesulfonyl fluoride (i.e. AM3506, irreversible inhibitor for both the rat and the human enzyme) [Rattus norvegicus]; 5-phenylpentane-1-sulfonyl fluoride [Rattus norvegicus]; 6-phenylhexane-1-sulfonyl fluoride [Rattus norvegicus]; 7-(2-benzyloxyphenyl)heptanesulfonyl fluoride [Rattus norvegicus]; 7-(2-hydroxyphenyl)heptanesulfonyl fluoride [Rattus norvegicus]; 7-(3-benzyloxyphenyl)heptanesulfonyl fluoride [Rattus norvegicus]; 7-(3-hydroxyphenyl)heptanesulfonyl fluoride [Rattus norvegicus]; 7-(4-benzyloxyphenyl)heptane-1-sulfonic acid methyl ester [Rattus norvegicus]; 7-(4-benzyloxyphenyl)heptanesulfonyl fluoride [Rattus norvegicus]; 7-(4-hydroxyphenyl)heptanesulfonyl fluoride [Rattus norvegicus]; 7-phenyl-1-[5-(pyridin-2-yl)-1,3-oxazol-2-yl]heptan-1-one (reversible inhibitor) [Homo sapiens]; 7-phenylheptane-1-sulfonyl fluoride [Rattus norvegicus]; 8-phenyloctane-1-sulfonyl fluoride [Rattus norvegicus]; hexadecyl sulfonylfluoride (i.e. AM374, is a potent irreversible in vitro and in vivo inhibitor of fatty acid amide hydrolase) [Homo sapiens]; hexadecyl sulfonylfluoride (i.e. AM374, is a potent in vitro and in vivo inhibitor of fatty acid amide hydrolase) [Rattus norvegicus]; methyl arachidonoyl fluorophosphonate [Homo sapiens, Rattus norvegicus]; sulfonyl fluoride inhibitors of fatty acid amide hydrolase, structure-activity relationship, docking and molecular modeling, overview [Homo sapiens, Rattus norvegicus]; phenylmethane sulfonyl fluoride (irreversible inhibition) [Homo sapiens]
IC50: 0.0000012 mM for 4-(4-benzyloxyphenoxy)butanesulfonyl fluoride (pH 7.4, 25°C) [Rattus norvegicus]; 0.0000012 mM for 7-(2-hydroxyphenyl)heptanesulfonyl fluoride (pH 7.4, 25°C) [Rattus norvegicus]; 0.0000015 mM for 5-(4-benzyloxyphenyl)pentanesulfonyl fluoride (pH 7.4, 25°C) [Rattus norvegicus]; 0.0000022 mM for 7-(4-hydroxyphenyl)heptanesulfonyl fluoride (pH 7.4, 25°C) [Rattus norvegicus]; 0.0000025 mM for 7-(3-hydroxyphenyl)heptanesulfonyl fluoride (pH 7.4, 25°C) [Rattus norvegicus]; 0.0000028 mM for 5-(4-hydroxyphenyl)pentanesulfonyl fluoride (pH 7.4, 25°C) [Rattus norvegicus]; 0.0000036 mM for 7-(3-benzyloxyphenyl)heptanesulfonyl fluoride (pH 7.4, 25°C) [Rattus norvegicus]; 0.0000037 mM for 7-(4-benzyloxyphenyl)heptanesulfonyl fluoride (pH 7.4, 25°C) [Rattus norvegicus]; 0.0000043 mM for 7-(2-benzyloxyphenyl)heptanesulfonyl fluoride (pH 7.4, 25°C) [Rattus norvegicus]; 0.0000051 mM for 5-(4-hydroxyphenyl)pentanesulfonyl fluoride (pH 7.4, 25°C) [Homo sapiens]; 0.000037 mM for 7-phenylheptane-1-sulfonyl fluoride (pH 7.4, 25°C) [Rattus norvegicus]; 0.000038 mM for 6-phenylhexane-1-sulfonyl fluoride (pH 7.4, 25°C) [Rattus norvegicus]; 0.00005 mM for 5-phenylpentane-1-sulfonyl fluoride (pH 7.4, 25°C) [Rattus norvegicus]; 0.000088 mM for 4-phenylbutane-1-sulfonyl fluoride (pH 7.4, 25°C) [Rattus norvegicus]; 0.000176 mM for 8-phenyloctane-1-sulfonyl fluoride (pH 7.4, 25°C) [Rattus norvegicus]; 0.000205 mM for 3-phenylpropane-1-sulfonyl fluoride (pH 7.4, 25°C) [Rattus norvegicus]; 0.000269 mM for 7-(4-benzyloxyphenyl)heptane-1-sulfonic acid methyl ester (pH 7.4, 25°C) [Rattus norvegicus]
Function: malfunction (enzyme inhibition and deficiency causes increased central and peripheral neuronal levels of anandamide and other FAAs producing physiological effects including analgesia, apoptosis in various cancer cells, 12-14 modulation of memory processes, neuroprotection, epilepsy, feeding, and prevention of neurotoxicity of the human amyloid-beta peptide in Alzheimer's disease. Also anti-depressant, anxiolytic, antiinflammatory, anti-hypertensive, gastrointestinal and sleep-inducing effects are observed) [Homo sapiens]; the mammalian enzyme is in the amidase signature (AS) family bearing the unusual Ser-Ser-Lys catalytic triad [Rattus norvegicus, Homo sapiens]; physiological function (the enzyme degrades and inactivates members of the fatty acid amide family of endogenous signaling lipids, including anandamide and oleamide. Anandamide binds and activates the CB1 and CB2 cannabinoid receptors, the molecular targets of plant-derived (-)-DELTA9-terahydrocannabinol, while oleamide induces physiological sleep and modulates serotonergic systems and GABAergic transmission) [Homo sapiens]; physiological function (the enzyme degrades and inactivates members of the fatty acid amide family of endogenous signaling lipids, including anandamide and oleamide. Anandamide binds and activates the CB1 and CB2 cannabinoid receptors, the molecular targets of plant-derived (?)-DELTA9-terahydrocannabinol, while oleamide induces physiological sleep and modulates serotonergic systems and GABAergic transmission) [Rattus norvegicus]
Subunits: x * 64391, recombinant transmembrane domain-deleted enzyme mutant, mass spectrometry [Rattus norvegicus]
Molecular weight: 64391 Da (x * 64391, recombinant transmembrane domain-deleted enzyme mutant, mass spectrometry) [Rattus norvegicus]
pH optimum: 7.4 (assay at) [Rattus norvegicus, Homo sapiens]
Temperature optimum: 25 °C (assay at) [Rattus norvegicus, Homo sapiens]
Cloning: recombinant expression of N-terminal maltose-binding protein fusion enzyme in CHO cells [Homo sapiens]; recombinant expression of transmembrane domain-deleted rat enzyme in Escherichia coli [Rattus norvegicus]
Application: medicine (there is significant therapeutic potential for FAAH inhibitors as analgesic, neuroprotective, anti-inflammatory and anti-anxiety drugs, and as agents for the treatment of metabolic and sleep disorders) [Homo sapiens]
Names used: FAAH [Rattus norvegicus, Homo sapiens]

Dato, F.M.; Maassen, A.; Goldfuss, B.; Pietsch, M. Characterization of fatty acid amide hydrolase activity by a fluorescence-based assay (2018), Anal. Biochem., 546, 50-57 .
Organisms: Homo sapiens
Substrates and products: N-(4-nitrophenyl)decanamide + H2O -> ?; N-(4-nitrophenyl)octanamide + H2O -> ?; N-(6-methoxypyridin-3-yl)decanamide + H2O -> ?; N-(6-methoxypyridin-3-yl)octanamide + H2O -> ?
Inhibitors (-): 1-[(3R)-1-[4-(1-benzofuran-2-yl)pyrimidin-2-yl]piperidin-3-yl]-3-ethyl-1,3-dihydro-2H-benzimidazol-2-one; 3'-carbamoyl[1,1'-biphenyl]-3-yl cyclohexylcarbamate
IC50: 0.0000884 mM for 3'-carbamoyl[1,1'-biphenyl]-3-yl cyclohexylcarbamate (pH 8.0, 30°C, substrate: N-(6-methoxypyridin-3-yl)octanamide); 0.000112 mM for 3'-carbamoyl[1,1'-biphenyl]-3-yl cyclohexylcarbamate (pH 8.0, 30°C, substrate: N-(6-methoxypyridin-3-yl)decanamide); 0.00211 mM for 1-[(3R)-1-[4-(1-benzofuran-2-yl)pyrimidin-2-yl]piperidin-3-yl]-3-ethyl-1,3-dihydro-2H-benzimidazol-2-one (pH 8.0, 30°C, substrate: N-(6-methoxypyridin-3-yl)octanamide); 0.99146 mM for 1-[(3R)-1-[4-(1-benzofuran-2-yl)pyrimidin-2-yl]piperidin-3-yl]-3-ethyl-1,3-dihydro-2H-benzimidazol-2-one (pH 8.0, 30°C, substrate: N-(6-methoxypyridin-3-yl)decanamide)
KM: 0.00843 mM for N-(6-methoxypyridin-3-yl)decanamide (pH 8.0, 30°C); 0.16 mM for N-(6-methoxypyridin-3-yl)octanamide (pH 8.0, 30°C)
Specific activity: 0.00908 µmol/min/mg (Vmax, substrate: N-(6-methoxypyridin-3-yl)decanamide, pH 8.0, 30°C); 0.0213 µmol/min/mg (Vmax, substrate: N-(6-methoxypyridin-3-yl)octanamide, pH 8.0, 30°C)
Function: metabolism (the enzyme is involved in many human diseases, particularly cancer, pain and inflammation as well as neurological, metabolic and cardiovascular disorders)
Application: medicine (fatty acid amide hydrolase is involved in many human diseases, particularly cancer, pain and inflammation as well as neurological, metabolic and cardiovascular disorders. Therefore, FAAH is an attractive target for the development of low-molecular-weight inhibitors as therapeutics, which requires robust assays that can be used for high-throughput screening of compound libraries. A highly sensitive fluorescence-based assay with the substrate N-(6-methoxypyridin-3-yl)decanamide is described)
Names used: FAAH

Sundermann, T.; Fabian, J.; Hanekamp, W.; Lehr, M. 1-Heteroaryl-3-phenoxypropan-2-ones as inhibitors of cytosolic phospholipase A2alpha and fatty acid amide hydrolase Effect of the replacement of the ether oxygen with sulfur and nitrogen moieties on enzyme inhibition and metabolic stability (2015), Bioorg. Med. Chem., 23, 2579-2592 .
Organisms: Rattus norvegicus
Protein: Faah (P97612)
Inhibitors (-): 1-(1H-benzotriazol-1-yl)-3-(4-phenoxyphenoxy)propan-2-one; 1-(1H-benzotriazol-1-yl)-3-[(4-phenoxyphenyl)thio]propan-2-one
IC50: 0.000024 mM for 1-(1H-benzotriazol-1-yl)-3-(4-phenoxyphenoxy)propan-2-one (pH and temperature not specified in the publication); 0.0016 mM for 1-(1H-benzotriazol-1-yl)-3-[(4-phenoxyphenyl)thio]propan-2-one (pH and temperature not specified in the publication)
Source tissue: liver
Names used: FAAH

Zahov, S.; Garzinsky, D.; Hanekamp, W.; Lehr, M. 1-Heteroarylpropan-2-ones as inhibitors of fatty acid amide hydrolase Studies on structure-activity relationships and metabolic stability (2017), Bioorg. Med. Chem., 25, 825-837 .
Organisms: Homo sapiens
Substrates and products: N-(2-hydroxyethyl)-4-pyren-1-ylbutanamide + H2O -> ?
Inhibitors (-): 1-(1H-benzimidazol-1-yl)-3-(4-octylphenoxy)propan-2-one; 1-(1H-benzotriazol-1-yl)-3-(4-octylphenoxy)propan-2-one; 1-(1H-benzotriazol-1-yl)-3-[(3'-chloro[1,1'-biphenyl]-4-yl)oxy]propan-2-one; 1-(1H-benzotriazol-1-yl)-3-[(3'-fluoro[1,1'-biphenyl]-4-yl)oxy]propan-2-one; 1-(1H-benzotriazol-1-yl)-3-[(4'-chloro[1,1'-biphenyl]-4-yl)oxy]propan-2-one; 1-(1H-benzotriazol-1-yl)-3-[(4'-fluoro[1,1'-biphenyl]-4-yl)oxy]butan-2-one; 1-(1H-benzotriazol-1-yl)-3-[(4'-fluoro[1,1'-biphenyl]-4-yl)oxy]propan-2-one; 1-(1H-benzotriazol-1-yl)-3-[([1,1'-biphenyl]-4-yl)oxy]butan-2-one; 1-(1H-benzotriazol-1-yl)-3-[([1,1'-biphenyl]-4-yl)oxy]pentan-2-one; 1-(1H-benzotriazol-1-yl)-3-[([1,1'-biphenyl]-4-yl)oxy]propan-2-one; 1-(1H-imidazol-1-yl)-3-(4-octylphenoxy)propan-2-one; 1-(1H-imidazo[4,5-b]pyridin-1-yl)-3-(4-octylphenoxy)propan-2-one; 1-(1H-indazol-1-yl)-3-(4-octylphenoxy)propan-2-one; 1-(3H-imidazo[4,5-b]pyridin-3-yl)-3-(4-octylphenoxy)propan-2-one; 1-(4-octylphenoxy)-3-(1H-1,2,4-triazol-1-yl)propan-2-one; 1-(4-octylphenoxy)-3-(1H-pyrazol-1-yl)propan-2-one; 1-(4-octylphenoxy)-3-(1H-pyrazolo[3,4-b]pyridin-1-yl)propan-2-one; 1-(4-octylphenoxy)-3-(1H-pyrazolo[4,3-b]pyridin-1-yl)propan-2-one; 1-(4-octylphenoxy)-3-(1H-tetrazol-1-yl)propan-2-one; 1-(4-octylphenoxy)-3-(1H-[1,2,3]triazolo[4,5-b]pyridin-1-yl)propan-2-one; 1-(4-octylphenoxy)-3-(2H-1,2,3-triazol-2-yl)propan-2-one; 1-(4-octylphenoxy)-3-(2H-tetrazol-2-yl)propan-2-one; 1-(4-octylphenoxy)-3-(3H-[1,2,3]triazolo[4,5-b]pyridin-3-yl)propan-2-one; 1-([1,3]oxazolo[4,5-b]pyridin-2-yl)-6-phenylhexan-1-one; 1-[([1,1'-biphenyl]-4-yl)oxy]-3-(1H-tetrazol-1-yl)propan-2-one; 1-[([1,1'-biphenyl]-4-yl)oxy]-3-(2H-tetrazol-2-yl)butan-2-one; 1-[([1,1'-biphenyl]-4-yl)oxy]-3-(2H-tetrazol-2-yl)propan-2-one; 3'-carbamoyl[1,1'-biphenyl]-3-yl cyclohexylcarbamate; 3-(1H-benzotriazol-1-yl)-1-[([1,1'-biphenyl]-4-yl)oxy]butan-2-one; 3-[([1,1'-biphenyl]-4-yl)oxy]-1-(1H-tetrazol-1-yl)butan-2-one; 3-[([1,1'-biphenyl]-4-yl)oxy]-1-(2H-tetrazol-2-yl)butan-2-one
IC50: 0.0000029 mM for 1-([1,3]oxazolo[4,5-b]pyridin-2-yl)-6-phenylhexan-1-one (37°C, pH 7.4, assay in brain microsomes, substrate N-(2-hydroxyethyl)-4-pyren-1-ylbutanamide); 0.000009 mM for 3-[([1,1'-biphenyl]-4-yl)oxy]-1-(2H-tetrazol-2-yl)butan-2-one (37°C, pH 7.4, assay in brain microsomes, substrate N-(2-hydroxyethyl)-4-pyren-1-ylbutanamide); 0.000011 mM for 1-(1H-benzotriazol-1-yl)-3-[(3'-chloro[1,1'-biphenyl]-4-yl)oxy]propan-2-one (37°C, pH 7.4, assay in brain microsomes, substrate N-(2-hydroxyethyl)-4-pyren-1-ylbutanamide); 0.000011 mM for 1-[([1,1'-biphenyl]-4-yl)oxy]-3-(2H-tetrazol-2-yl)propan-2-one (37°C, pH 7.4, assay in brain microsomes, substrate N-(2-hydroxyethyl)-4-pyren-1-ylbutanamide); 0.000012 mM for 1-(1H-benzotriazol-1-yl)-3-[(4'-fluoro[1,1'-biphenyl]-4-yl)oxy]butan-2-one (37°C, pH 7.4, assay in brain microsomes, substrate N-(2-hydroxyethyl)-4-pyren-1-ylbutanamide); 0.000012 mM for 1-(1H-benzotriazol-1-yl)-3-[(4'-fluoro[1,1'-biphenyl]-4-yl)oxy]propan-2-one (37°C, pH 7.4, assay in brain microsomes, substrate N-(2-hydroxyethyl)-4-pyren-1-ylbutanamide); 0.000012 mM for 1-(1H-benzotriazol-1-yl)-3-[([1,1'-biphenyl]-4-yl)oxy]propan-2-one (37°C, pH 7.4, assay in brain microsomes, substrate N-(2-hydroxyethyl)-4-pyren-1-ylbutanamide); 0.000013 mM for 1-(4-octylphenoxy)-3-(3H-[1,2,3]triazolo[4,5-b]pyridin-3-yl)propan-2-one (37°C, pH 7.4, assay in brain microsomes, substrate N-(2-hydroxyethyl)-4-pyren-1-ylbutanamide); 0.000013 mM for 1-(4-octylphenoxy)-3-(2H-tetrazol-2-yl)propan-2-one (37°C, pH 7.4, assay in brain microsomes, substrate N-(2-hydroxyethyl)-4-pyren-1-ylbutanamide); 0.000013 mM for 1-(1H-benzotriazol-1-yl)-3-[([1,1'-biphenyl]-4-yl)oxy]butan-2-one (37°C, pH 7.4, assay in brain microsomes, substrate N-(2-hydroxyethyl)-4-pyren-1-ylbutanamide); 0.000014 mM for 1-(1H-benzotriazol-1-yl)-3-[(3'-fluoro[1,1'-biphenyl]-4-yl)oxy]propan-2-one (37°C, pH 7.4, assay in brain microsomes, substrate N-(2-hydroxyethyl)-4-pyren-1-ylbutanamide); 0.000015 mM for 1-(1H-benzotriazol-1-yl)-3-(4-octylphenoxy)propan-2-one (37°C, pH 7.4, assay in brain microsomes, substrate N-(2-hydroxyethyl)-4-pyren-1-ylbutanamide); 0.000019 mM for 3-[([1,1'-biphenyl]-4-yl)oxy]-1-(1H-tetrazol-1-yl)butan-2-one (37°C, pH 7.4, assay in brain microsomes, substrate N-(2-hydroxyethyl)-4-pyren-1-ylbutanamide); 0.000021 mM for 1-(1H-benzotriazol-1-yl)-3-[(4'-chloro[1,1'-biphenyl]-4-yl)oxy]propan-2-one (37°C, pH 7.4, assay in brain microsomes, substrate N-(2-hydroxyethyl)-4-pyren-1-ylbutanamide); 0.000039 mM for 1-(4-octylphenoxy)-3-(1H-tetrazol-1-yl)propan-2-one (37°C, pH 7.4, assay in brain microsomes, substrate N-(2-hydroxyethyl)-4-pyren-1-ylbutanamide); 0.000043 mM for 1-[([1,1'-biphenyl]-4-yl)oxy]-3-(1H-tetrazol-1-yl)propan-2-one (37°C, pH 7.4, assay in brain microsomes, substrate N-(2-hydroxyethyl)-4-pyren-1-ylbutanamide); 0.000049 mM for 1-(4-octylphenoxy)-3-(1H-[1,2,3]triazolo[4,5-b]pyridin-1-yl)propan-2-one (37°C, pH 7.4, assay in brain microsomes, substrate N-(2-hydroxyethyl)-4-pyren-1-ylbutanamide); 0.000053 mM for 1-(4-octylphenoxy)-3-(1H-1,2,4-triazol-1-yl)propan-2-one (37°C, pH 7.4, assay in brain microsomes, substrate N-(2-hydroxyethyl)-4-pyren-1-ylbutanamide); 0.00006 mM for 3'-carbamoyl[1,1'-biphenyl]-3-yl cyclohexylcarbamate (37°C, pH 7.4, assay in brain microsomes, substrate N-(2-hydroxyethyl)-4-pyren-1-ylbutanamide); 0.000093 mM for 1-(4-octylphenoxy)-3-(1H-pyrazolo[4,3-b]pyridin-1-yl)propan-2-one (37°C, pH 7.4, assay in brain microsomes, substrate N-(2-hydroxyethyl)-4-pyren-1-ylbutanamide); 0.000112 mM for 1-(4-octylphenoxy)-3-(2H-1,2,3-triazol-2-yl)propan-2-one (37°C, pH 7.4, assay in brain microsomes, substrate N-(2-hydroxyethyl)-4-pyren-1-ylbutanamide); 0.00041 mM for 1-(3H-imidazo[4,5-b]pyridin-3-yl)-3-(4-octylphenoxy)propan-2-one (37°C, pH 7.4, assay in brain microsomes, substrate N-(2-hydroxyethyl)-4-pyren-1-ylbutanamide); 0.00041 mM for 1-(1H-imidazol-1-yl)-3-(4-octylphenoxy)propan-2-one (37°C, pH 7.4, assay in brain microsomes, substrate N-(2-hydroxyethyl)-4-pyren-1-ylbutanamide)
IC50: 0.00048 mM for 1-(1H-benzimidazol-1-yl)-3-(4-octylphenoxy)propan-2-one (37°C, pH 7.4, assay in brain microsomes, substrate N-(2-hydroxyethyl)-4-pyren-1-ylbutanamide); 0.00062 mM for 1-(1H-imidazo[4,5-b]pyridin-1-yl)-3-(4-octylphenoxy)propan-2-one (37°C, pH 7.4, assay in brain microsomes, substrate N-(2-hydroxyethyl)-4-pyren-1-ylbutanamide); 0.00063 mM for 3-(1H-benzotriazol-1-yl)-1-[([1,1'-biphenyl]-4-yl)oxy]butan-2-one (37°C, pH 7.4, assay in brain microsomes, substrate N-(2-hydroxyethyl)-4-pyren-1-ylbutanamide); 0.00084 mM for 1-(4-octylphenoxy)-3-(1H-pyrazol-1-yl)propan-2-one (37°C, pH 7.4, assay in brain microsomes, substrate N-(2-hydroxyethyl)-4-pyren-1-ylbutanamide); 0.0016 mM for 1-(4-octylphenoxy)-3-(1H-pyrazolo[3,4-b]pyridin-1-yl)propan-2-one (37°C, pH 7.4, assay in brain microsomes, substrate N-(2-hydroxyethyl)-4-pyren-1-ylbutanamide); 0.0018 mM for 1-(1H-benzotriazol-1-yl)-3-[([1,1'-biphenyl]-4-yl)oxy]pentan-2-one (37°C, pH 7.4, assay in brain microsomes, substrate N-(2-hydroxyethyl)-4-pyren-1-ylbutanamide); 0.0023 mM for 1-(1H-indazol-1-yl)-3-(4-octylphenoxy)propan-2-one (37°C, pH 7.4, assay in brain microsomes, substrate N-(2-hydroxyethyl)-4-pyren-1-ylbutanamide); 0.0063 mM for 1-[([1,1'-biphenyl]-4-yl)oxy]-3-(2H-tetrazol-2-yl)butan-2-one (37°C, pH 7.4, assay in brain microsomes, substrate N-(2-hydroxyethyl)-4-pyren-1-ylbutanamide)
Names used: FAAH

Terwege, T.; Hanekamp, W.; Garzinsky, D.; Koenig, S.; Koch, O.; Lehr, M. omega-Imidazolyl- and omega-tetrazolylalkylcarbamates as inhibitors of fatty acid amide hydrolase Biological activity and in vitro metabolic stability (2016), ChemMedChem, 11, 429-443 .
Organisms: Rattus norvegicus
Protein: Faah (P97612)
Substrates and products: N-(2-hydroxyethyl)-4-pyren-1-ylbutanamide + H2O -> 4-(pyren-1-yl)butanamide + ethylene glycol
Inhibitors (-): 2-fluorophenyl [6-(5-phenyl-2H-tetrazol-2-yl)hexyl]carbamate; 3'-carbamoyl[1,1'-biphenyl]-3-yl cyclohexylcarbamate; 4-fluorophenyl [6-(5-phenyl-2H-tetrazol-2-yl)hexyl]carbamate; 4-methoxyphenyl [6-(5-phenyl-2H-tetrazol-2-yl)hexyl]carbamate; structure-activity relationship studies on a series of aryl N-(omega-imidazolyl- and omega-tetrazolylalkyl)carbamate inhibitors are investigated. A pronounced increase in inhibitory potency is observed if a phenyl residue attached to the carbamate oxygen atom is replaced by a pyridin-3-yl moiety. The most active compounds exhibit IC50 values in the low nanomolar range. Investigations on the metabolic properties of these inhibitors are performed. In rat liver homogenate and in porcine plasma, the extent of their degradation is shown to be strongly dependent on the kind of aryl residue bound to the carbamate as well as on the length and type of the alkyl spacer connecting the carbamate group with the heterocyclic system; phenyl ([4-[(5-phenyl-2H-tetrazol-2-yl)methyl]phenyl]methyl)carbamate; phenyl [2-[2-(5-phenyl-2H-tetrazol-2-yl)ethoxy]ethyl]carbamate; phenyl [5-(2-phenyl-1H-imidazol-1-yl)pentyl]carbamate; phenyl [5-(5-phenyl-2H-tetrazol-2-yl)pentyl]carbamate; phenyl [6-(1H-imidazol-1-yl)hexyl]carbamate; phenyl [6-(2-methyl-4,5-diphenyl-1H-imidazol-1-yl)hexyl]carbamate; phenyl [6-(2-phenyl-1H-imidazol-1-yl)hexyl]carbamate; phenyl [6-(4,5-diphenyl-1H-imidazol-1-yl)hexyl]carbamate; phenyl [6-(4-phenyl-1H-imidazol-1-yl)hexyl]carbamate; phenyl [6-(5-benzyl-2H-tetrazol-2-yl)hexyl]carbamate; phenyl [6-(5-phenyl-1H-imidazol-1-yl)hexyl]carbamate; phenyl [6-(5-phenyl-1H-tetrazol-1-yl)hexyl]carbamate; phenyl [6-(5-phenyl-2H-tetrazol-2-yl)hexyl]carbamate; phenyl [6-[2-(3-chlorophenyl)-1H-imidazol-1-yl]hexyl]carbamate; phenyl [6-[2-(3-fluorophenyl)-1H-imidazol-1-yl]hexyl]carbamate; phenyl [6-[2-(3-methoxyphenyl)-1H-imidazol-1-yl]hexyl]carbamate; phenyl [6-[2-(3-methylphenyl)-1H-imidazol-1-yl]hexyl]carbamate; phenyl [6-[2-(4-chlorophenyl)-1H-imidazol-1-yl]hexyl]carbamate; phenyl [6-[5-(2-chlorophenyl)-2H-tetrazol-2-yl]hexyl]carbamate; phenyl [6-[5-(3-chlorophenyl)-2H-tetrazol-2-yl]hexyl]carbamate; phenyl [6-[5-(4-chlorophenyl)-2H-tetrazol-2-yl]hexyl]carbamate; phenyl [6-[5-(pyridin-2-yl)-2H-tetrazol-2-yl]hexyl]carbamate; phenyl [6-[5-(pyridin-3-yl)-2H-tetrazol-2-yl]hexyl]carbamate; phenyl [6-[5-(pyridin-4-yl)-2H-tetrazol-2-yl]hexyl]carbamate; phenyl [7-(2-phenyl-1H-imidazol-1-yl)heptyl]carbamate; phenyl [7-(5-phenyl-2H-tetrazol-2-yl)heptyl]carbamate; phenyl [8-(2-phenyl-1H-imidazol-1-yl)octyl]carbamate; phenyl [8-(5-phenyl-2H-tetrazol-2-yl)octyl]carbamate; pyridin-3-yl [6-(5-phenyl-2H-tetrazol-2-yl)hexyl]carbamate
IC50: 0.0000053 mM for 4-methoxyphenyl [6-(5-phenyl-2H-tetrazol-2-yl)hexyl]carbamate (50 mM Tris-HCl, containing 1 mM sodium EDTA, pH 7.4 at 20°C); 0.000011 mM for pyridin-3-yl [6-(5-phenyl-2H-tetrazol-2-yl)hexyl]carbamate (50 mM Tris-HCl, containing 1 mM sodium EDTA, pH 7.4 at 20°C); 0.000054 mM for phenyl [6-[2-(3-chlorophenyl)-1H-imidazol-1-yl]hexyl]carbamate (50 mM Tris-HCl, containing 1 mM sodium EDTA, pH 7.4 at 20°C); 0.000075 mM for phenyl [6-[2-(3-methylphenyl)-1H-imidazol-1-yl]hexyl]carbamate (50 mM Tris-HCl, containing 1 mM sodium EDTA, pH 7.4 at 20°C); 0.000081 mM for phenyl [7-(5-phenyl-2H-tetrazol-2-yl)heptyl]carbamate (50 mM Tris-HCl, containing 1 mM sodium EDTA, pH 7.4 at 20°C); 0.000112 mM for 3'-carbamoyl[1,1'-biphenyl]-3-yl cyclohexylcarbamate (50 mM Tris-HCl, containing 1 mM sodium EDTA, pH 7.4 at 20°C); 0.000112 mM for phenyl [6-[2-(3-fluorophenyl)-1H-imidazol-1-yl]hexyl]carbamate (50 mM Tris-HCl, containing 1 mM sodium EDTA, pH 7.4 at 20°C); 0.000112 mM for phenyl [8-(5-phenyl-2H-tetrazol-2-yl)octyl]carbamate (50 mM Tris-HCl, containing 1 mM sodium EDTA, pH 7.4 at 20°C); 0.00018 mM for phenyl [6-[5-(3-chlorophenyl)-2H-tetrazol-2-yl]hexyl]carbamate (50 mM Tris-HCl, containing 1 mM sodium EDTA, pH 7.4 at 20°C); 0.000209 mM for phenyl [6-[5-(2-chlorophenyl)-2H-tetrazol-2-yl]hexyl]carbamate (50 mM Tris-HCl, containing 1 mM sodium EDTA, pH 7.4 at 20°C); 0.00024 mM for phenyl [7-(2-phenyl-1H-imidazol-1-yl)heptyl]carbamate (50 mM Tris-HCl, containing 1 mM sodium EDTA, pH 7.4 at 20°C); 0.00025 mM for phenyl [6-(5-benzyl-2H-tetrazol-2-yl)hexyl]carbamate (50 mM Tris-HCl, containing 1 mM sodium EDTA, pH 7.4 at 20°C); 0.00026 mM for phenyl ([4-[(5-phenyl-2H-tetrazol-2-yl)methyl]phenyl]methyl)carbamate (50 mM Tris-HCl, containing 1 mM sodium EDTA, pH 7.4 at 20°C); 0.00028 mM for phenyl [6-[5-(pyridin-2-yl)-2H-tetrazol-2-yl]hexyl]carbamate (50 mM Tris-HCl, containing 1 mM sodium EDTA, pH 7.4 at 20°C); 0.00029 mM for phenyl [6-(2-phenyl-1H-imidazol-1-yl)hexyl]carbamate (50 mM Tris-HCl, containing 1 mM sodium EDTA, pH 7.4 at 20°C); 0.00029 mM for phenyl [6-[2-(3-methoxyphenyl)-1H-imidazol-1-yl]hexyl]carbamate (50 mM Tris-HCl, containing 1 mM sodium EDTA, pH 7.4 at 20°C); 0.00033 mM for 2-fluorophenyl [6-(5-phenyl-2H-tetrazol-2-yl)hexyl]carbamate (50 mM Tris-HCl, containing 1 mM sodium EDTA, pH 7.4 at 20°C); 0.0004 mM for phenyl [8-(2-phenyl-1H-imidazol-1-yl)octyl]carbamate (50 mM Tris-HCl, containing 1 mM sodium EDTA, pH 7.4 at 20°C); 0.00042 mM for phenyl [6-[2-(4-chlorophenyl)-1H-imidazol-1-yl]hexyl]carbamate (50 mM Tris-HCl, containing 1 mM sodium EDTA, pH 7.4 at 20°C); 0.00043 mM for phenyl [5-(2-phenyl-1H-imidazol-1-yl)pentyl]carbamate (50 mM Tris-HCl, containing 1 mM sodium EDTA, pH 7.4 at 20°C); 0.00047 mM for phenyl [6-(2-methyl-4,5-diphenyl-1H-imidazol-1-yl)hexyl]carbamate (50 mM Tris-HCl, containing 1 mM sodium EDTA, pH 7.4 at 20°C); 0.00048 mM for phenyl [6-(5-phenyl-1H-imidazol-1-yl)hexyl]carbamate (50 mM Tris-HCl, containing 1 mM sodium EDTA, pH 7.4 at 20°C); 0.00049 mM for phenyl [5-(5-phenyl-2H-tetrazol-2-yl)pentyl]carbamate (50 mM Tris-HCl, containing 1 mM sodium EDTA, pH 7.4 at 20°C); 0.00049 mM for phenyl [6-(4,5-diphenyl-1H-imidazol-1-yl)hexyl]carbamate (50 mM Tris-HCl, containing 1 mM sodium EDTA, pH 7.4 at 20°C); 0.00057 mM for phenyl [6-[5-(4-chlorophenyl)-2H-tetrazol-2-yl]hexyl]carbamate (50 mM Tris-HCl, containing 1 mM sodium EDTA, pH 7.4 at 20°C); 0.00062 mM for phenyl [6-(5-phenyl-2H-tetrazol-2-yl)hexyl]carbamate (50 mM Tris-HCl, containing 1 mM sodium EDTA, pH 7.4 at 20°C); 0.00065 mM for 4-methoxyphenyl [6-(5-phenyl-2H-tetrazol-2-yl)hexyl]carbamate (50 mM Tris-HCl, containing 1 mM sodium EDTA, pH 7.4 at 20°C); 0.00066 mM for 4-fluorophenyl [6-(5-phenyl-2H-tetrazol-2-yl)hexyl]carbamate (50 mM Tris-HCl, containing 1 mM sodium EDTA, pH 7.4 at 20°C); 0.00074 mM for phenyl [6-[5-(pyridin-3-yl)-2H-tetrazol-2-yl]hexyl]carbamate (50 mM Tris-HCl, containing 1 mM sodium EDTA, pH 7.4 at 20°C); 0.00088 mM for phenyl [6-(4-phenyl-1H-imidazol-1-yl)hexyl]carbamate (50 mM Tris-HCl, containing 1 mM sodium EDTA, pH 7.4 at 20°C)
IC50: 0.0012 mM for phenyl [6-[5-(pyridin-4-yl)-2H-tetrazol-2-yl]hexyl]carbamate (50 mM Tris-HCl, containing 1 mM sodium EDTA, pH 7.4 at 20°C); 0.0013 mM for phenyl [6-(5-phenyl-1H-tetrazol-1-yl)hexyl]carbamate (50 mM Tris-HCl, containing 1 mM sodium EDTA, pH 7.4 at 20°C); 0.0052 mM for phenyl [2-[2-(5-phenyl-2H-tetrazol-2-yl)ethoxy]ethyl]carbamate (50 mM Tris-HCl, containing 1 mM sodium EDTA, pH 7.4 at 20°C); 0.006 mM for phenyl [6-(1H-imidazol-1-yl)hexyl]carbamate (50 mM Tris-HCl, containing 1 mM sodium EDTA, pH 7.4 at 20°C)
Function: metabolism (fatty acid amide hydrolase terminates the analgesic and anti-inflammatory effects of endocannabinoids such as anandamide)
Source tissue: brain
Names used: FAAH

Deplano, A.; Morgillo, C.M.; Demurtas, M.; Bjoerklund, E.; Cipriano, M.; Svensson, M.; Hashemian, S.; Smaldone, G.; Pedone, E.; Luque, F.J.; Cabiddu, M.G.; Novellino, E.; Fowler, C.J.; Catalanotti, B.; Onnis, V. Novel propanamides as fatty acid amide hydrolase inhibitors (2017), Eur. J. Med. Chem., 136, 523-542 .
Organisms: Rattus norvegicus
Protein: Faah (P97612)
Inhibitors (-): 2-methyl-N-(3-methylpyridin-2-yl)-2-(4-[[2-(trifluoromethyl)pyridin-4-yl]amino]phenyl)propanamide; FAAH inhibition represents a promising strategy to activate the cannabinoid system, since it does not result in the psychotropic and peripheral side effects characterizing the agonists of the cannabinoid receptors; N-(1,4-dihydroquinolin-8-yl)-2-(4-[[2-(trifluoromethyl)pyridin-4-yl]amino]phenyl)propanamide; N-(2-methylphenyl)-2-(4-[[2-(trifluoromethyl)pyridin-4-yl]amino]phenyl)propanamide; N-(3-bromopyridin-2-yl)-2-(4-[[2-(trifluoromethyl)pyridin-4-yl]amino]phenyl)propanamide; N-(3-chloropyridin-2-yl)-2-(4-[[2-(trifluoromethyl)pyridin-4-yl]amino]phenyl)propanamide; N-(3-iodopyridin-2-yl)-2-(4-[[2-(trifluoromethyl)pyridin-4-yl]amino]phenyl)propanamide; N-(3-methylpyridin-2-yl)-1-(4-[[2-(trifluoromethyl)pyridin-4-yl]amino]phenyl)cyclobutane-1-carboxamide; N-(3-methylpyridin-2-yl)-1-(4-[[2-(trifluoromethyl)pyridin-4-yl]amino]phenyl)cyclohexane-1-carboxamide (30% inhibition at 0.1 mM); N-(3-methylpyridin-2-yl)-1-(4-[[2-(trifluoromethyl)pyridin-4-yl]amino]phenyl)cyclopentane-1-carboxamide; N-(3-methylpyridin-2-yl)-1-(4-[[2-(trifluoromethyl)pyridin-4-yl]amino]phenyl)cyclopropane-1-carboxamide; N-(3-methylpyridin-2-yl)-2-(4-[[2-(trifluoromethyl)pyridin-4-yl]amino]phenyl)acetamide; N-(3-methylpyridin-2-yl)-2-(4-[[2-(trifluoromethyl)pyridin-4-yl]amino]phenyl)propanamide; N-(3-methylpyridin-2-yl)-2-(4-[[7-(trifluoromethyl)quinolin-4-yl]amino]phenyl)propanamide; N-(3-methylpyridin-2-yl)-2-(4-[[8-(trifluoromethyl)quinolin-4-yl]amino]phenyl)propanamide; N-(4-methylpyridin-2-yl)-2-(4-[[2-(trifluoromethyl)pyridin-4-yl]amino]phenyl)propanamide; N-(5-methylpyridin-2-yl)-2-(4-[[2-(trifluoromethyl)pyridin-4-yl]amino]phenyl)propanamide; N-(pyrazin-2-yl)-2-(4-[[2-(trifluoromethyl)pyridin-4-yl]amino]phenyl)propanamide; N-(pyridin-2-yl)-2-(4-[[2-(trifluoromethyl)pyridin-4-yl]amino]phenyl)propanamide; N-(pyridin-3-yl)-2-(4-[[2-(trifluoromethyl)pyridin-4-yl]amino]phenyl)propanamide; N-(pyridin-4-yl)-2-(4-[[2-(trifluoromethyl)pyridin-4-yl]amino]phenyl)propanamide; N-(pyrimidin-2-yl)-2-(4-[[2-(trifluoromethyl)pyridin-4-yl]amino]phenyl)propanamide; N-[(pyridin-2-yl)methyl]-2-(4-[[2-(trifluoromethyl)pyridin-4-yl]amino]phenyl)propanamide; N-[(pyridin-3-yl)methyl]-2-(4-[[2-(trifluoromethyl)pyridin-4-yl]amino]phenyl)propanamide; N-[2-[(3-methylpyridin-2-yl)amino]-2-oxoethyl]-2-(4-[[2-(trifluoromethyl)pyridin-4-yl]amino]phenyl)propanamide; N-[3-(trifluoromethyl)pyridin-2-yl]-2-(4-[[2-(trifluoromethyl)pyridin-4-yl]amino]phenyl)propanamide; N-[4-(2,3-dimethylphenyl)piperazin-1-yl]-2-(4-[[2-(trifluoromethyl)pyridin-4-yl]amino]phenyl)propanamide (24% inhibition at 0.1 mM); N-[4-(2-methylphenyl)piperazin-1-yl]-2-(4-[[2-(trifluoromethyl)pyridin-4-yl]amino]phenyl)propanamide (24% inhibition at 0.1 mM); N-[4-(4-chlorophenyl)piperazin-1-yl]-2-(4-[[2-(trifluoromethyl)pyridin-4-yl]amino]phenyl)propanamide
IC50: 0.000058 mM for N-(3-chloropyridin-2-yl)-2-(4-[[2-(trifluoromethyl)pyridin-4-yl]amino]phenyl)propanamide (37°C, pH 7.4); 0.00013 mM for N-(3-bromopyridin-2-yl)-2-(4-[[2-(trifluoromethyl)pyridin-4-yl]amino]phenyl)propanamide (37°C, pH 7.4); 0.00013 mM for N-(3-iodopyridin-2-yl)-2-(4-[[2-(trifluoromethyl)pyridin-4-yl]amino]phenyl)propanamide (37°C, pH 7.4); 0.00033 mM for N-[3-(trifluoromethyl)pyridin-2-yl]-2-(4-[[2-(trifluoromethyl)pyridin-4-yl]amino]phenyl)propanamide (37°C, pH 7.4); 0.00059 mM for N-(3-methylpyridin-2-yl)-2-(4-[[2-(trifluoromethyl)pyridin-4-yl]amino]phenyl)propanamide (37°C, pH 7.4); 0.00074 mM for N-(2-methylphenyl)-2-(4-[[2-(trifluoromethyl)pyridin-4-yl]amino]phenyl)propanamide (37°C, pH 7.4); 0.00099 mM for N-(pyrimidin-2-yl)-2-(4-[[2-(trifluoromethyl)pyridin-4-yl]amino]phenyl)propanamide (37°C, pH 7.4); 0.0018 mM for 2-methyl-N-(3-methylpyridin-2-yl)-2-(4-[[2-(trifluoromethyl)pyridin-4-yl]amino]phenyl)propanamide (37°C, pH 7.4); 0.002 mM for N-(pyrazin-2-yl)-2-(4-[[2-(trifluoromethyl)pyridin-4-yl]amino]phenyl)propanamide (37°C, pH 7.4); 0.0024 mM for N-[2-[(3-methylpyridin-2-yl)amino]-2-oxoethyl]-2-(4-[[2-(trifluoromethyl)pyridin-4-yl]amino]phenyl)propanamide (37°C, pH 7.4); 0.0031 mM for N-(3-methylpyridin-2-yl)-2-(4-[[7-(trifluoromethyl)quinolin-4-yl]amino]phenyl)propanamide (37°C, pH 7.4); 0.004 mM for N-(4-methylpyridin-2-yl)-2-(4-[[2-(trifluoromethyl)pyridin-4-yl]amino]phenyl)propanamide (37°C, pH 7.4); 0.0043 mM for N-(1,4-dihydroquinolin-8-yl)-2-(4-[[2-(trifluoromethyl)pyridin-4-yl]amino]phenyl)propanamide (37°C, pH 7.4); 0.0064 mM for N-(pyridin-3-yl)-2-(4-[[2-(trifluoromethyl)pyridin-4-yl]amino]phenyl)propanamide (37°C, pH 7.4); 0.0091 mM for N-(3-methylpyridin-2-yl)-1-(4-[[2-(trifluoromethyl)pyridin-4-yl]amino]phenyl)cyclobutane-1-carboxamide (37°C, pH 7.4); 0.011 mM for N-(5-methylpyridin-2-yl)-2-(4-[[2-(trifluoromethyl)pyridin-4-yl]amino]phenyl)propanamide (37°C, pH 7.4); 0.012 mM for N-(pyridin-2-yl)-2-(4-[[2-(trifluoromethyl)pyridin-4-yl]amino]phenyl)propanamide (37°C, pH 7.4); 0.014 mM for N-(3-methylpyridin-2-yl)-1-(4-[[2-(trifluoromethyl)pyridin-4-yl]amino]phenyl)cyclopropane-1-carboxamide (37°C, pH 7.4); 0.017 mM for N-[4-(4-chlorophenyl)piperazin-1-yl]-2-(4-[[2-(trifluoromethyl)pyridin-4-yl]amino]phenyl)propanamide (37°C, pH 7.4); 0.023 mM for N-[(pyridin-2-yl)methyl]-2-(4-[[2-(trifluoromethyl)pyridin-4-yl]amino]phenyl)propanamide (37°C, pH 7.4); 0.027 mM for N-(3-methylpyridin-2-yl)-2-(4-[[8-(trifluoromethyl)quinolin-4-yl]amino]phenyl)propanamide (37°C, pH 7.4); 0.027 mM for N-[2-[(3-methylpyridin-2-yl)amino]-2-oxoethyl]-2-(4-[[2-(trifluoromethyl)pyridin-4-yl]amino]phenyl)propanamide (37°C, pH 7.4); 0.032 mM for N-[(pyridin-3-yl)methyl]-2-(4-[[2-(trifluoromethyl)pyridin-4-yl]amino]phenyl)propanamide (37°C, pH 7.4); 0.048 mM for N-(3-methylpyridin-2-yl)-2-(4-[[2-(trifluoromethyl)pyridin-4-yl]amino]phenyl)acetamide (37°C, pH 7.4); 0.052 mM for N-(pyridin-4-yl)-2-(4-[[2-(trifluoromethyl)pyridin-4-yl]amino]phenyl)propanamide (37°C, pH 7.4); 0.06 mM for N-(3-methylpyridin-2-yl)-1-(4-[[2-(trifluoromethyl)pyridin-4-yl]amino]phenyl)cyclopentane-1-carboxamide (37°C, pH 7.4)
Function: metabolism (the enzyme has a key role in the control of the cannabinoid signaling, through the hydrolysis of the endocannabinoids anandamide and in some tissues 2-arachidonoylglycerol)
Source tissue: brain
Names used: FAAH